Type: protein
Organism: Homo sapiens

Targets:
[this protein] up-regulates the activity of CDC42 as a guanine nucleotide exchange factor. PMID 32203420
[this protein] up-regulates the activity of RHOA as a guanine nucleotide exchange factor. PMID 32203420

Regulator: MCF2L
Identifier: O15068
Protein name: Guanine nucleotide exchange factor DBS